CALU: pathway-derived functional interactions
Reactome functional interaction network. Organism: Homo sapiens.

- CALU acts on and is acted on by [activation, catalysis, same complex, shared input] FAM20C.
- CALU is acted on by [activation] FAM20A.